Pathway figure: Polygonum cuspidatum and Its Active Components Inhibit Replication of the Influenza Virus through Toll-Like Receptor 9-Induced Interferon Beta Expression
Paper: Polygonum cuspidatum and Its Active Components Inhibit Replication of the Influenza Virus through Toll-Like Receptor 9-Induced Interferon Beta Expression. Chao-jen Lin, et al. PLoS One. 2015;10(2):e0117602. PMC4319845, F5
Candidate Homo sapiens genes, from OCR of the figure and alias matching: NFKB2, REL, RELB, IFNB1, RELA, NFKB1

Caption: PC, resveratrol, and emodin enter the influenza-infected cell and then activate proinflammatory cytokines through TLR9. TLR9 signals through the adapter protein myeloid differentiation primary response gene 88 (MYD88), leading to the activation of two different pathways. PC, resveratrol, and emodin likely activate interferon regulator factor 7 (IRF7) pathway rather than the nuclear factor κB (NF-κB) pathway, leading to the activation of type I IFN genes through the phosphorylation of IRF7 and the transcriptional activation of proinflammatory cytokines.
